DTMP biosynthesis via salvage pathway in Escherichia coli O7:K1 (strain IAI39 / ExPEC)

Class: Pyrimidine metabolism

Sub-pathway: dTMP from thymine
Step 1 of 2: Thymidine phosphorylase, gene deoA (ECIAI39_4914), UniProt B7NW62, EC 2.4.2.4
  thymidine + phosphate = 2-deoxy-alpha-D-ribose 1-phosphate + thymine [RHEA:16037]
  Evidence for the pathway: by sequence model
